Pathway: XMP biosynthesis via salvage pathway
Organism: Salmonella schwarzengrund (strain CVM19633)

Class: Purine metabolism

Sub-pathway: XMP from xanthine
Step 1 of 1: Xanthine-guanine phosphoribosyltransferase, gene gpt (SeSA_A0366), UniProt B4TZ85, EC 2.4.2.-, 2.4.2.22
  guanine + 5-phospho-alpha-D-ribose 1-diphosphate => GMP + diphosphate [RHEA:25424]
  xanthine + 5-phospho-alpha-D-ribose 1-diphosphate => XMP + diphosphate [RHEA:10800]
  hypoxanthine + 5-phospho-alpha-D-ribose 1-diphosphate => IMP + diphosphate [RHEA:17973]
  Cofactors: Mg(2+)
  Location: Cell inner membrane; Peripheral membrane protein
  Evidence for the pathway: by sequence model
